Ortholog: demethylspheroidene O-methyltransferase
KEGG ortholog K09846
Symbol: crtF
EC: 2.1.1.210

[Reactions catalysed]
3,4-Dehydrorhodopin + S-Adenosyl-L-methionine <=> Anhydrorhodovibrin + S-Adenosyl-L-homocysteine (R07521)
Hydroxyspirilloxanthin + S-Adenosyl-L-methionine <=> Spirilloxanthin + S-Adenosyl-L-homocysteine (R07524)
1-Hydroxy-1,2-dihydrolycopene + S-Adenosyl-L-methionine <=> 3,4-Dihydroanhydrorhodovibrin + S-Adenosyl-L-homocysteine (R07527)
3',4'-Dihydrorhodovibrin + S-Adenosyl-L-methionine <=> 3,4,3',4'-Tetrahydrospirilloxanthin + S-Adenosyl-L-homocysteine (R07529)
Chloroxanthin + S-Adenosyl-L-methionine <=> 3,4-Dihydrospheroidene + S-Adenosyl-L-homocysteine (R07533)
Demethylspheroidene + S-Adenosyl-L-methionine <=> Spheroidene + S-Adenosyl-L-homocysteine (R07535)
1'-Hydroxy-1',2'-dihydro-beta,psi-caroten-4'-one + S-Adenosyl-L-methionine <=> Thiothece-474 + S-Adenosyl-L-homocysteine (R12753)

[Pathways]
Carotenoid biosynthesis (map00906)
Metabolic pathways (map01100)
Biosynthesis of secondary metabolites (map01110)

[Modules]
Spirilloxanthin biosynthesis, bacteria, lycopene => spirilloxanthin (M01039)
Okenone biosynthesis, bacteria, lycopene => okenone (M01043)

[Functional classification]
Enzymes > 2. Transferases > 2.1  Transferring one-carbon groups > 2.1.1  Methyltransferases > 2.1.1.210  demethylspheroidene O-methyltransferase

[References]
Lang HP et al. Complete DNA sequence, specific Tn5 insertion map, and gene assignment of the carotenoid biosynthesis pathway of Rhodobacter sphaeroides. J Bacteriol 177:2064-73 (1995) PMID:7721699
Pinta V et al. Characterization of unusual hydroxy- and ketocarotenoids in Rubrivivax gelatinosus: involvement of enzyme CrtF or CrtA. Arch Microbiol 179:354-62 (2003) doi:10.1007/s00203-003-0538-3
